ANKRD10-IT1 (Homo sapiens): relations recorded in Comparative Toxicogenomics Database

ANKRD10-IT1 is affected by acrylamide [PMID 32763439]; aristolochic acid A [PMID 33212167]; methylparaben [PMID 31745603].